Reaction catalysed:
- 3-dehydro-4-O-phospho-D-erythronate + H(+) = dihydroxyacetone phosphate + CO2
- 3-dehydro-4-O-phospho-L-erythronate + H(+) = dihydroxyacetone phosphate + CO2
Rhea reactions: 3-dehydro-4-O-phospho-L-erythronate + H(+) = dihydroxyacetone phosphate + CO2 (RHEA:52404); 3-dehydro-4-O-phospho-D-erythronate + H(+) = dihydroxyacetone phosphate + CO2 (RHEA:52416)
Cofactors recorded on its proteins: Zn(2+) (5)

Swiss-Prot proteins (5 in 5 organisms):
- Cupriavidus necator (strain ATCC 17699 / DSM 428 / KCTC 22496 / NCIMB 10442 / H16 / Stanier 337) (Ralstonia eutropha): otnC (Q0KBC9)
- Escherichia coli (strain K12): otnC (Q46890)
- Escherichia coli O6:H1 (strain CFT073 / ATCC 700928 / UPEC): otnC (A0A0H2VA12)
- Haemophilus influenzae (strain ATCC 51907 / DSM 11121 / KW20 / Rd): otnC (Q57199)
- Pectobacterium atrosepticum (strain SCRI 1043 / ATCC BAA-672) (Erwinia carotovora subsp. atroseptica): otnC (Q6CZ24)

This is EC 4.1.1.104, 3-dehydro-4-phosphotetronate decarboxylase.
Class: Lyases (EC 4.-.-.-) > Carbon-carbon lyases (EC 4.1.-.-) > Carboxy-lyases (EC 4.1.1.-)
Comments:
- The enzyme, characterized from bacteria, is involved in D-erythronate and L-threonate catabolism.
